Reaction: Sucrose <=> Palatinose
KEGG reaction R06217

## Equation
Sucrose <=> Palatinose

## Enzymes
isomaltulose synthase (EC 5.4.99.11)

## Comment
Same as: R00810
